Relations of Homo sapiens LYPLAL1 in Comparative Toxicogenomics Database, through Pathway Commons
This database curates links between chemicals and genes. Its gene-to-gene pairs are inferred by rule, often only because both genes are linked to the same chemical, so the cited papers may not show a direct effect.

LYPLAL1 is affected by 2,2',4,4'-Tetrabromodiphenyl ether [PMID 31675489]; 2,4-dibromophenyl 2,4,6-tribromophenyl ether [PMID 31675489]; 2-methylcholine [PMID 21179406]; 3,3',5,5'-tetrabromobisphenol A [PMID 31675489]; 5-aza-2'-deoxycytidine [PMID 23300844]; Bisphenol B [PMID 34186270]; CGP 52608 [PMID 28238834]; CH-223191 [PMID 28655636]; aflatoxin B1 [PMID 27153756]; bisphenol A [PMID 22576693, 25047013, 25181051, 28505145, 31601247, 31675489 and 3 more]; cisplatin [PMID 23300844, 27392435]; copper(II) sulfate [PMID 19549813]; cyclosporin A [PMID 20106945]; dicrotophos [PMID 28302478]; glycidyl methacrylate [PMID 36641056]; hydrogen peroxide [PMID 18951874]; methylmercury chloride [PMID 28001369]; nickel atom [PMID 24768652, 25583101]; paracetamol [PMID 21420995]; quercetin [PMID 21632981]; testosterone [PMID 33359661]; thapsigargin [PMID 22378314]; theophylline [PMID 18951874]; valproic acid [PMID 17292431, 25064622, 25979313].
LYPLAL1 is in a complex with RORA.